Reaction: H+ + NADPH + 5beta-Androstane-17beta-ol-3-one <-> NADP+ + 5beta-Androstane-3alpha,17beta-diol (SABIO-RK)
MetaNetX Reaction: MNXR133542

Homo sapiens: 3alpha-hydroxysteroid dehydrogenase (A-specific) (EC 1.1.1.213), AKR1C2 (P52895). Source: Structural and functional comparison of two human liver dihydrodiol dehydrogenases associated with 3 alpha-hydroxysteroid dehydrogenase activity (PMID 1554355).
  - 5beta-Androstane-3alpha,17beta-diol + NADP+ => NADPH + 5beta-Androstane-17beta-ol-3-one + H+; tissue liver; rate law Michaelis-Menten; pH 7.4, 25 °C; concentration(NADP+) 0.00025 M, concentration(5beta-Androstane-3alpha,17beta-diol) 5e-06 M, kcat 0.0015 s^-1
Homo sapiens: 3alpha-hydroxysteroid dehydrogenase (B-specific) (EC 1.1.1.50), AKR1C4 (P17516). Source: Structural and functional comparison of two human liver dihydrodiol dehydrogenases associated with 3 alpha-hydroxysteroid dehydrogenase activity (PMID 1554355).
  - 5beta-Androstane-3alpha,17beta-diol + NADP+ => H+ + NADPH + 5beta-Androstane-17beta-ol-3-one; tissue liver; rate law Michaelis-Menten; pH 7.4, 25 °C; Km(5beta-Androstane-3alpha,17beta-diol) 1.3e-06 M, kcat 0.1267 s^-1, concentration(NADP+) 0.00025 M
Mesocricetus auratus: 3alpha-hydroxysteroid dehydrogenase (A-specific) (EC 1.1.1.213). Source: Demonstration of 3 alpha(17 beta)-hydroxysteroid dehydrogenase distinct from 3 alpha-hydroxysteroid dehydrogenase in hamster liver (PMID 2317205).
  - 5beta-Androstane-3alpha,17beta-diol + NADP+ => H+ + 5beta-Androstane-17beta-ol-3-one + NADPH; tissue liver; rate law Michaelis-Menten; pH 7.5, 25 °C; Km(5beta-Androstane-3alpha,17beta-diol) 1.6e-05 M, concentration(NADP+) 0.0005 M, concentration(5beta-Androstane-3alpha,17beta-diol) 3.2e-06 to 3.2e-05 M, kcat 1.2 s^-1, kcat/Km(5beta-Androstane-3alpha,17beta-diol) 7.5e+04 M^-1 s^-1
  - NADP+ + 5beta-Androstane-3alpha,17beta-diol => H+ + 5beta-Androstane-17beta-ol-3-one + NADPH; tissue liver; rate law Michaelis-Menten; pH 7.5, 25 °C; Km(NADP+) 3e-06 M
  - 5beta-Androstane-17beta-ol-3-one + NADPH + H+ => 5beta-Androstane-3alpha,17beta-diol + NADP+; tissue liver; rate law Michaelis-Menten; pH 7.5, 25 °C; Km(NADPH) 5e-06 M
Mus musculus: carbonyl reductase (NADPH) (EC 1.1.1.184), Cbr2 (P08074). Source: Enzymatic characteristics and subcellular distribution of a short-chain dehydrogenase/reductase family protein, P26h, in hamster testis and epididymis (PMID 11141073).
  - H+ + NADPH + 5beta-Androstane-17beta-ol-3-one => 5beta-Androstane-3alpha,17beta-diol + NADP+; tissue lung; rate law Michaelis-Menten; pH 7, 25 °C; Vmax/Km(5beta-Androstane-17beta-ol-3-one) 0.3833 katal M^-1 g^-1, concentration(NADPH) 0.0001 M, Km(5beta-Androstane-17beta-ol-3-one) 7.1e-05 M, Vmax 2.7e-05 katal g^-1
Mus musculus: 3(or 17)alpha-hydroxysteroid dehydrogenase (EC 1.1.1.209), Akr1c21 (Q91WR5). Source: Characterization of two isoforms of mouse 3(17)alpha-hydroxysteroid dehydrogenases of the aldo-keto reductase family (PMID 15577209).
  - 5beta-Androstane-17beta-ol-3-one + NADPH + H+ => NADP+ + 5beta-Androstane-3alpha,17beta-diol; tissue kidney; rate law Michaelis-Menten; recombinant; pH 7, 25 °C; kcat/Km(5beta-Androstane-17beta-ol-3-one) 3e+05 M^-1 s^-1, kcat 0.35 s^-1, concentration(NADPH) 0.0001 M, Km(5beta-Androstane-17beta-ol-3-one) 1.2e-06 M
  - NADPH + 5beta-Androstane-17beta-ol-3-one + H+ => 5beta-Androstane-3alpha,17beta-diol + NADP+; tissue kidney; rate law Michaelis-Menten; recombinant; pH 7, 25 °C; Km(5beta-Androstane-17beta-ol-3-one) 1.7e-06 M, concentration(NADPH) 0.0001 M, kcat/Km(5beta-Androstane-17beta-ol-3-one) 3.667e+05 M^-1 s^-1, kcat 0.6167 s^-1
Mus musculus: 3alpha-hydroxysteroid dehydrogenase (B-specific) (EC 1.1.1.50). Source: Purification and characterization of NADP+-dependent 3 alpha-hydroxysteroid dehydrogenase from mouse liver cytosol (PMID 3170514).
  - 5beta-Androstane-3alpha,17beta-diol + NADP+ => 5beta-Androstane-17beta-ol-3-one + NADPH + H+; tissue liver; rate law Michaelis-Menten; pH 9.5, 25 °C; Km(5beta-Androstane-3alpha,17beta-diol) 1.2e-05 M, Vmax/Km(5beta-Androstane-3alpha,17beta-diol) 8.7 katal M^-1 g^-1, Vmax 0.0001 mol s^-1 g^-1, concentration(NADP+) 0.00025 M
  - NADPH + H+ + 5beta-Androstane-17beta-ol-3-one => 5beta-Androstane-3alpha,17beta-diol + NADP+; tissue liver; rate law Michaelis-Menten; pH 7, 25 °C; concentration(NADPH) 7.5e-05 M, Vmax 5.533e-05 mol s^-1 g^-1, Km(5beta-Androstane-17beta-ol-3-one) 1.5e-06 M, Vmax/Km(5beta-Androstane-17beta-ol-3-one) 36.83 katal M^-1 g^-1
Oryctolagus cuniculus: carbonyl reductase (NADPH) (EC 1.1.1.184).
  - H+ + NADPH + 5beta-Androstane-17beta-ol-3-one => NADP+ + 5beta-Androstane-3alpha,17beta-diol; rate law Michaelis-Menten; pH 5.4, 25 °C; Km(5beta-Androstane-17beta-ol-3-one) 8.3e-05 M, concentration(5beta-Androstane-17beta-ol-3-one) 0 to 0.001 M, concentration(NADPH) 8e-05 M, Vmax 7e-05 mol s^-1 g^-1
Rattus norvegicus: carbonyl reductase (NADPH) (EC 1.1.1.184), Dcxr (Q920P0). Source: Identification of amino acid residues involved in substrate recognition of L-xylulose reductase by site-directed mutagenesis (PMID 12604240).
  - 5beta-Androstane-17beta-ol-3-one + NADPH => NADP+ + 5beta-Androstane-3alpha,17beta-diol; Vmax/Km(5beta-Androstane-17beta-ol-3-one) 5.133 katal M^-1 g^-1, Km(5beta-Androstane-17beta-ol-3-one) 5.2e-05 M, Vmax 0.0002667 katal g^-1
  - NADPH + 5beta-Androstane-17beta-ol-3-one => NADP+ + 5beta-Androstane-3alpha,17beta-diol; Vmax/Km(5beta-Androstane-17beta-ol-3-one) 59.33 katal M^-1 g^-1, Vmax 0.0019 katal g^-1, Km(5beta-Androstane-17beta-ol-3-one) 3.2e-05 M
  - NADPH + 5beta-Androstane-17beta-ol-3-one => NADP+ + 5beta-Androstane-3alpha,17beta-diol; Km(5beta-Androstane-3alpha,17beta-diol) 8e-06 M, Vmax 3.333e-06 katal g^-1, Vmax/Km(5beta-Androstane-3alpha,17beta-diol) 0.4167 katal M^-1 g^-1
  - NADPH + 5beta-Androstane-17beta-ol-3-one => NADP+ + 5beta-Androstane-3alpha,17beta-diol; Vmax/Km(5beta-Androstane-3alpha,17beta-diol) 0.07167 katal M^-1 g^-1, Km(5beta-Androstane-3alpha,17beta-diol) 3e-06 M, Vmax 2.167e-07 katal g^-1